Regulon: AraR regulon
Species: Leuconostoc mesenteroides subsp. mesenteroides ATCC 8293
Database: RegPrecise 3
Biological process: Arabinose utilization
Effector: Arabinose
Regulator family: GntR/Others
Regulator locus tag: LEUM_0851
Regulog: AraR - Lactobacillaceae
Regulator type: Transcription factor
Regulation mode: repressor
Size: 4 genes in 1 operons
Method: comparative genomics reconstruction; positions are relative to the first gene's start codon

Regulated operons:
Operon araA-araE-araK-araD
  Site: TGACTTATACGGACAAATGT at -136 (score 5.7)
  araA (LEUM_0852): L-arabinose isomerase (EC 5.3.1.4)
  araE (LEUM_0853): L-arabinose-proton symporter
  araK (LEUM_0854): Ribulokinase (EC 2.7.1.16)
  araD (LEUM_0855): L-ribulose-5-phosphate 4-epimerase (EC 5.1.3.4)
